EC 1.6.2.2: cytochrome-b5 reductase (BRENDA) (part 5 of 6)

Protein in Bos taurus: studied in [Tamura 1988, Kensil 1986, Tamura 1985, Tamura 1983, Kensil 1983, Schafer 1980, Lee 1998, Celik 2012, Celik 2013a, Celik 2013b]; calf [Strittmatter 1967, Strittmatter 1963]; CYB5R3 (P07514) [Elahian 2014]
Reaction and mechanism in Bos taurus: NADH + 2 ferricytochrome b5 = NAD+ + H+ + 2 ferrocytochrome b5 (hypothetical mechanism) [Strittmatter 1963]
Natural substrates and products in Bos taurus: 2 ferricytochrome b5 + NADH -> 2 ferrocytochrome b5 + NAD+ + H+ [Celik 2013a, Celik 2013b]; poor activity with the anticancer drug mitomycin C, no activity with anticancer drug idarubicin. The quinone antitumor agents are used in the treatment of several human neoplasms [Celik 2013b]; NADH + ferricytochrome b5 -> NAD+ + H+ + ferrocytochrome b5 [Elahian 2014]
Substrates and products in Bos taurus: 2 ferricytochrome b5 + NADH -> 2 ferrocytochrome b5 + NAD+ + H+ [Tamura 1985, Strittmatter 1967, Lee 1998]; 2 ferricytochrome b5 + NADH -> 2 ferrocytochrome b5 + NAD+ + H+ (specific for NADH as electron donor, artificial acceptors: ferricyanide, 2,6-dichlorphenolindophenol) [Tamura 1983]; 2 ferricytochrome b5 + NADH -> 2 ferrocytochrome b5 + NAD+ + H+ (no acceptors: ubiquinone-30, menadione, dihydrofolate, lipoamide) [Tamura 1983]; 2 ferricytochrome b5 + NADH -> 2 ferrocytochrome b5 + NAD+ + H+ (poor donor: NADPH) [Tamura 1983]; NADH + ferricytochrome b5 <=> NAD+ + H+ + ferrocytochrome b5 [Tamura 1983]; NADPH + ferricyanide <=> NADP+ + H+ + ferrocyanide [Lee 1998]; 2 ferricyanide + NADH -> 2 ferrocyanide + NAD+ + H+ [Celik 2012]; NADH + ferricyanide -> NAD+ + H+ + ferrocyanide [Elahian 2014]; NADH + oxidized 2,6-dichlorophenolindophenol -> NAD+ + H+ + reduced 2,6-dichlorophenolindophenol [Elahian 2014]
Cofactors in Bos taurus: NADH [Tamura 1988, Kensil 1986, Tamura 1985, Tamura 1983, Kensil 1983, Schafer 1980, Strittmatter 1967, Strittmatter 1963, Celik 2012, Celik 2013a, Celik 2013b]; FAD [Elahian 2014]
Metals and ions in Bos taurus: enzyme does not contain appreciable amounts of iron, copper, manganes, silver, mercury, lead, zinc, cobalt or nickel [Strittmatter 1963]
Inhibitors (-) in Bos taurus: CaCl2 (8 mM, 50% inhibition, competitive vs. cytochrome b5) [Tamura 1988]; Cl- [Tamura 1988, Tamura 1983]; MgCl2 (78.1 mM, 50% inhibition, competitive vs. cytochrome b5) [Tamura 1988]; acetate [Tamura 1985]; Br- (competitive vs. cytochrome b5, reversible by dilution) [Tamura 1985]; citrate [Tamura 1985]; Cl- (competitive vs. cytochrome b5, reversible by dilution) [Tamura 1985]; F- (competitive vs. cytochrome b5, reversible by dilution) [Tamura 1985]; I- (competitive vs cytochrome b5, reversible by dilution) [Tamura 1985]; succinate [Tamura 1985]; Acrynol (0.1 mM, 75% inhibition) [Tamura 1983]; adenine nucleotides [Tamura 1983]; Atebrin (1 mM, complete inhibition) [Tamura 1983]; iodoacetic acid (5 mM, complete inhibition) [Tamura 1983]; N-ethylmaleimide (10 mM, 89% inhibition) [Tamura 1983]; p-chloromercuribenzoate (0.001 mM, complete inhibition) [Tamura 1983]; phosphate (competitive inhibition) [Tamura 1983]; Proflavin (0.1 mM, 86% inhibition) [Tamura 1983]; taurodeoxycholate [Tamura 1983]; N-ethylmaleimide [Strittmatter 1967]; (+)-catechin [Celik 2012]; (-)-epicatechin [Celik 2012]; apigenin [Celik 2012]; luteolin [Celik 2012]; luteolin-7-O-glucoside [Celik 2012]; inhibitory potencies of flavonoids on the enzyme, structure-activity relationship, overview. No inhibition by naringenin, naringin, and chrysin. Flavonoids containing two hydroxyl groups in ring B and a carbonyl group at C-4 in combination with a double bond between C-2 and C-3 produced a much stronger inhibition, whereas substitution of a hydroxyl group at C-3 is associated with a less inhibitory effect [Celik 2012]; morin [Celik 2012]; myricetin [Celik 2012]; quercetin [Celik 2012]; quercitrin [Celik 2012]; rutin [Celik 2012]; (+)-taxifolin [Celik 2013a]; enzyme inhibition by dietary flavonoids: inhibitor structure-activity analysis, overview. No inhibition by morin, apigenin, (+)-catechin, (-)-epicatechin, naringenin and naringin [Celik 2013a]; myricetin (noncompetitive versus NADH, non-linear relationship indicating non-Michaelis-Menten kinetic binding with respect to cytochrome b5) [Celik 2013a]
Ki in Bos taurus: inhibition kinetics [Celik 2012]; 0.00021 mM for myricetin (versus NADH, pH 7.5, 24-25°C) [Celik 2013a]
IC50 in Bos taurus: 0.00011 mM for luteolin (pH 7.5, 22°C) [Celik 2012]; 0.00081 mM for morin (pH 7.5, 22°C) [Celik 2012]; 0.0011 mM for quercetin (pH 7.5, 22°C) [Celik 2012]; 0.0012 mM for quercitrin (pH 7.5, 22°C) [Celik 2012]; 0.0015 mM for myricetin (pH 7.5, 22°C) [Celik 2012]; 0.0024 mM for luteolin-7-O-glucoside (pH 7.5, 22°C) [Celik 2012]; 0.0032 mM for (-)-epicatechin (pH 7.5, 22°C) [Celik 2012]; 0.0045 mM for (+)-catechin (pH 7.5, 22°C) [Celik 2012]; 0.036 mM for apigenin (pH 7.5, 22°C) [Celik 2012]; 0.057 mM for rutin (pH 7.5, 22°C) [Celik 2012]; 0.00037 mM for myricetin (pH 7.5, 24-25°C) [Celik 2013a]; 0.0098 mM for (+)-taxifolin (pH 7.5, 24-25°C) [Celik 2013a]
KM in Bos taurus: 0.00091 mM for NADH [Tamura 1985]; 0.0011 mM for NADH [Tamura 1983]; 0.0042 mM for ferricyanide [Tamura 1983]; 0.0143 mM for ferricytochrome b5 [Tamura 1983]; 2.17 mM for NADH [Lee 1998]; 2.34 mM for NADPH [Lee 1998]; 3.85 mM for ferricyanide [Lee 1998]
kcat in Bos taurus: 500 s-1 for NADH [Strittmatter 1967]
Specific activity in Bos taurus: 137 µmol/min/mg [Tamura 1983]; 102.0 units/mg, 1 unit is defined as the change of 1 absorbance unit at 600 nm/min [Schafer 1980]; 28.6 units, 1 unit is defined as the amount of enzyme changing 0.001 of DELTAAbsorbance/min [Lee 1998]
Function in Bos taurus: structure-activity relationship, overview [Celik 2012]
Localisation in Bos taurus: endoplasmic reticulum [Tamura 1988, Tamura 1983, Schafer 1980, Strittmatter 1967, Strittmatter 1963]; possible conformation of membrane binding domain [Kensil 1986]; membrane (membrane-binding domain resides in the NH2-terminal region) [Tamura 1983]; membrane [Lee 1998]; microsome [Celik 2012, Celik 2013a, Celik 2013b, Elahian 2014]; soluble [Elahian 2014]
Source tissue in Bos taurus: liver [Kensil 1986, Tamura 1985, Kensil 1983, Schafer 1980, Strittmatter 1967, Strittmatter 1963, Celik 2012, Celik 2013a, Celik 2013b, Elahian 2014]; brain [Tamura 1983]; erythrocyte [Elahian 2014]
Post-translational modification in Bos taurus: lipoprotein (amphipathic membrane protein containing a hydrophilic, catalytic domain and a smaller hydrohobic membrane-binding domain) [Kensil 1983]
Subunits in Bos taurus: x * 31000, SDS-PAGE [Tamura 1983]; liver: membrane binding domain located at NH2-terminal site of protein, 6400-6500 Da [Kensil 1983]; x * 38400, liver microsomes, sedimentation equilibrium [Strittmatter 1963]; x * 35000, SDS-PAGE [Lee 1998]
Molecular weight in Bos taurus: 31000 Da (x * 31000, SDS-PAGE) [Tamura 1983]; 38400 Da (x * 38400, liver microsomes, sedimentation equilibrium) [Strittmatter 1963]; 35000 Da (x * 35000, SDS-PAGE) [Lee 1998]
pH optimum in Bos taurus: 7-7.5 [Tamura 1983]; 7.5 (assay at) [Celik 2012, Celik 2013a]; 6.6-7.5 (assay at) [Celik 2013b]
pH range in Bos taurus: 6.6-7.5 (enzyme activity is higher at pH 7.5 compared to pH 6.6) [Celik 2013b]
Temperature optimum in Bos taurus: 22 °C (assay at room temperature) [Celik 2012]; 24-25 °C (assay at) [Celik 2013a]; 25 °C (assay at) [Celik 2013b]
pH stability in Bos taurus: 7-9 [Strittmatter 1967]
Thermal stability in Bos taurus: -12 °C (stable) [Strittmatter 1967]; 5 °C (several days) [Strittmatter 1967]; 21 °C (several h) [Strittmatter 1967]
Stability in Bos taurus: inactivation during dialysis is prevented by NADH [Tamura 1983]
Storage in Bos taurus: 0°C, at least 1 month [Tamura 1985]; 0°C, at least 1 week [Tamura 1983]
Purification in Bos taurus: lysosome-solubilization [Tamura 1983]; separation of membrane binding and catalytic domain [Kensil 1983]; affinity chromatography on ADP-agarose [Schafer 1980]; native enzyme from liver microsomes by anion exchange chromatography and affinity chromatography [Celik 2012]; native enzyme from liver [Celik 2013a]; native enzyme from liver by anion-exchange chromatography of the detergent solubilized microsomes on two successive DEAE-cellulose columns and an affinity chromatography on adenosine 5'-diphosphate-agarose, to homogeneity [Celik 2013b]; DEAE-cellulose column chromatography, DEAE-Sepharose column chromatography, DEAE-Trisacryl column chromatography, agarose-hexane-NAD column chromatography, ADP-agarose column chromatography, 5'-AMP-Sepharose column chromatography, blue-Ultrogel column chromatography, octylamino-Sepharose column chromatography, blue 2-Sepharose column chromatography, Sephadex G-100 gel filtration, 5'-ADP-hexane-agarose column chromatography, hydroxyapatite column chromatography, CM-Sephadex gel filtration, or NAD agarose column chromatography [Elahian 2014]
Application in Bos taurus: drug development (flavonoids, regarding b5 reductase inhibition, indicate a potential for significant flavonoiddrug and/or flavonoidxenobiotic interactions which may have important therapeutic and toxicological outcomes for certain drugs and/or xenobiotics.) [Celik 2012]
Names used in Bos taurus: cytochrome b5 reductase [Celik 2012]; NADH-cytochrome b5 reductase [Celik 2012, Celik 2013a, Celik 2013b]; NADH-ferricyanide reductase [Celik 2012]; CyB5R [Elahian 2014]

Protein in Oryctolagus cuniculus: studied in [Takano 1987, Yubisui 1982, Tajima 1979, Mihara 1978a, Mihara 1978b, Lostanlen 1978, Mihara 1975, Strittmatter 1963, Yang 1994]
Reaction and mechanism in Oryctolagus cuniculus: NADH + 2 ferricytochrome b5 = NAD+ + H+ + 2 ferrocytochrome b5 (ordered bi bi mechanism) [Yubisui 1982]; NADH + 2 ferricytochrome b5 = NAD+ + H+ + 2 ferrocytochrome b5 (hypothetical mechanism) [Strittmatter 1963]
Substrates and products in Oryctolagus cuniculus: 2 ferricytochrome b5 + NADH -> 2 ferrocytochrome b5 + NAD+ + H+ (specific for NADH as electron donor, artificial acceptors: ferricyanide, 2,6-dichlorphenolindophenol) [Yubisui 1982, Mihara 1978b, Lostanlen 1978, Mihara 1975]; 2 ferricytochrome b5 + NADH -> 2 ferrocytochrome b5 + NAD+ + H+ (additional acceptor: hemin) [Yubisui 1982]; 2 ferricytochrome b5 + NADH -> 2 ferrocytochrome b5 + NAD+ + H+ (poor donor: NADPH) [Yubisui 1982]; NADH + ferricytochrome b5 <=> NAD+ + H+ + ferrocytochrome b5 [Yubisui 1982, Lostanlen 1978]; 2 ferricytochrome b5 + NADH -> 2 ferrocytochrome b5 + NAD+ + H+ (low activity with trypsin-solubilized cytochrome b5) [Mihara 1978b]; NADH + ferricyanide <=> NAD+ + H+ + ferrocyanide [Mihara 1978b, Lostanlen 1978]; 2 ferricytochrome b5 + NADH -> 2 ferrocytochrome b5 + NAD+ + H+ (additional acceptor: methemoglobin-ferrocyanide complex) [Lostanlen 1978]; methemoglobin-ferrocyanide complex + NADH -> reduced methemoglobin-ferrocyanide complex + NAD+ [Lostanlen 1978]
Cofactors in Oryctolagus cuniculus: FAD (1 mol FAD per mol enzyme) [Takano 1987, Yubisui 1982]; NADH [Takano 1987, Yubisui 1982, Tajima 1979, Mihara 1978a, Mihara 1978b, Lostanlen 1978, Mihara 1975, Strittmatter 1963]
Metals and ions in Oryctolagus cuniculus: rate of reduction depends on ionic strength [Yubisui 1982]
Inhibitors (-) in Oryctolagus cuniculus: Atebrin (0.5 mM, complete inhibition) [Yubisui 1982]; iodoacetamide (1 mM, complete inhibition) [Yubisui 1982]; N-ethylmaleimide (1 mM, 90% inhibition) [Yubisui 1982]; p-chloromercuribenzoate (0.001 mM, complete inhibition) [Yubisui 1982]; Proflavin (0.1 mM, 74% inhibition) [Yubisui 1982]; p-hydroxymercuribenzoate (0.1 mM, complete inhibition) [Lostanlen 1978]
KM in Oryctolagus cuniculus: 0.0025 mM for NADH [Yubisui 1982]; 0.009 mM for ferricytochrome b5 [Yubisui 1982]; 0.008 mM for methemoglobin-ferrocyanide complex [Lostanlen 1978]; 0.01 mM for ferricyanide [Lostanlen 1978]; 0.015 mM for cytochrome b5 [Lostanlen 1978]
kcat in Oryctolagus cuniculus: 667 s-1 for ferricyanide [Mihara 1978b]
Specific activity in Oryctolagus cuniculus: 497 µmol/min/mg [Yubisui 1982]; 622.5 µmol/min/mg [Mihara 1978b]; 1.69 µmol/min/mg (methemoglobin-ferrocyanide reductases assay) [Lostanlen 1978]; 1200-1300 µmol/min/mg (ferricyanide reduction) [Mihara 1975]; 1575 µmol/min/mg [Yang 1994]
Localisation in Oryctolagus cuniculus: endoplasmic reticulum [Tajima 1979, Mihara 1978b, Mihara 1975, Strittmatter 1963]; membrane (microsomal enzyme, COOH-terminal domain constitutes the hydrophobic moiety which is responsible for membrane-binding) [Mihara 1978a]; membrane (enzyme binds in vitro to a variety of membrane preparations, protease treatment removes a hydrophobic segment that is responsible for membrane binding) [Mihara 1978b]; cytosol [Lostanlen 1978]; membrane [Mihara 1975]
Source tissue in Oryctolagus cuniculus: erythrocyte (soluble form) [Takano 1987, Yubisui 1982]; liver [Tajima 1979, Mihara 1978a, Mihara 1978b, Lostanlen 1978, Mihara 1975, Strittmatter 1963]
Subunits in Oryctolagus cuniculus: monomer (1 * 33000, soluble enzyme from erythrocyte, SDS-PAGE) [Yubisui 1982]; liver: hydrophobic domain of approx. 30 amino acids located at COOH-terminal site of protein [Mihara 1978a]; x * 33000, SDS-PAGE, gel filtration in the presence of 6 M guanidine hydrochloride, gel filtration in the presence of 0.5% sodium deoxycholate [Mihara 1978b]; monomer (1 * 33100, SDS-PAGE) [Yang 1994]
Molecular weight in Oryctolagus cuniculus: 33000 Da (gel filtration) [Yubisui 1982]; 34700 Da (erythrocytes, cytosol, gel filtration, calculation from FAD content) [Yubisui 1982]; 365000 Da [Tajima 1979]; 33000 Da (x * 33000, SDS-PAGE, gel filtration in the presence of 6 M guanidine hydrochloride, gel filtration in the presence of 0.5% sodium deoxycholate) [Mihara 1978b]; 25000 Da (liver, cytosol, gel filtration, sucrose density gradient centrifugation) [Lostanlen 1978]; 30000 Da (enzyme from liver cytosol, gel filtration) [Lostanlen 1978]; 365000 Da (oligomeric aggregates of detergent solubilized enzyme, sedimentation equilibrium) [Mihara 1975]; 33100 Da (1 * 33100, SDS-PAGE) [Yang 1994]
pH optimum in Oryctolagus cuniculus: no distinct optimum with phosphate or Tris-HCl buffer [Yubisui 1982]; 6.4 (citrate-phosphate buffer) [Yubisui 1982]; 6.6 (Tris-maleate buffer) [Yubisui 1982]; 6.5 (Tris-phosphate buffer) [Lostanlen 1978]; 7 (triethanolamine buffer) [Lostanlen 1978]
Stability in Oryctolagus cuniculus: hydrophilic domain is unfolded at approx. 1 M guanidinium hydrochloride whereas much higher concentrations are required for denaturation of the hydrophobic domain [Tajima 1979]; 0.2% phosphatidycholine liposomes or Triton X-100 stabilize [Mihara 1978b]; freezing/thawing: 50% inactivation [Mihara 1978b]; Triton X-100 stabilizes [Mihara 1978b]
Storage in Oryctolagus cuniculus: -20°C, 25 mM phosphate buffer, pH 7.6, 1 mM EDTA, 0.1 mM dithiothreitol, at least a few months [Yubisui 1982]; -70°C, concentrated solution, several months, no loss of activity [Mihara 1978b]; -70°C, several months, no loss of activity [Mihara 1978b, Mihara 1975]; -20°C, several months, no loss of activity [Lostanlen 1978]
Purification in Oryctolagus cuniculus: polyethylene glycol precipitation, ADP-agarose [Yang 1994]

Protein in Phascolopsis gouldii: sipuncilid worm [Bonomi 1989]; studied in [Utecht 1988]
Natural substrates and products in Phascolopsis gouldii: deoxyhemerythrin + O2 -> ? [Utecht 1988]
Substrates and products in Phascolopsis gouldii: methemerythrin + NADH -> deoxymethemerythrin + NAD+ [Bonomi 1989, Utecht 1988]; NADH + ferricyanide <=> NAD+ + H+ + ferrocyanide [Bonomi 1989]; NADH + ferricytochrome b5 <=> NAD+ + H+ + ferrocytochrome b5 [Bonomi 1989]; 2 ferricytochrome b5 + NADH -> 2 ferrocytochrome b5 + NAD+ + H+ (additional acceptor: methemerythrin) [Utecht 1988]
Cofactors in Phascolopsis gouldii: FAD [Bonomi 1989]; NADH [Bonomi 1989, Utecht 1988]
Inhibitors (-) in Phascolopsis gouldii: not inhibited by NAD+ and ferrocyanide [Bonomi 1989]
KM in Phascolopsis gouldii: 0.0028 mM for cytochrome b5 [Bonomi 1989]; 0.06 mM for NADH [Bonomi 1989]; 0.09 mM for ferricyanide [Bonomi 1989]
Specific activity in Phascolopsis gouldii: 3.5 µmol/min/mg (low MW aggregate, nitro blue tetrazolium as electron acceptor) [Bonomi 1989]; 10.6 µmol/min/mg (low MW aggregate, cytochrome b as electron acceptor) [Bonomi 1989]; 138 µmol/min/mg (low MW aggregate, dichlorophenolindophenol as electron acceptor) [Bonomi 1989]; 230.5 µmol/min/mg (high MW aggregate) [Bonomi 1989]; 611.1 µmol/min/mg (low MW aggregate, ferricyanide as electron acceptor) [Bonomi 1989]
Localisation in Phascolopsis gouldii: membrane [Bonomi 1989, Utecht 1988]
Source tissue in Phascolopsis gouldii: erythrocyte (soluble form) [Bonomi 1989, Utecht 1988]
Subunits in Phascolopsis gouldii: x * 34000, SDS-PAGE [Bonomi 1989]
Molecular weight in Phascolopsis gouldii: 34000 Da (x * 34000, SDS-PAGE) [Bonomi 1989]; 200000 Da (oligomeric aggregate of detergent-solubilized enzyme in aqueous media, gel filtration) [Bonomi 1989]
pH optimum in Phascolopsis gouldii: 5.5 (acceptor ferricyanide) [Bonomi 1989]; 6-8 (acceptor Phascolopsis gouldii cytochrome b5) [Bonomi 1989]; 8 (acceptor dichlorphenolindophenol) [Bonomi 1989]
Stability in Phascolopsis gouldii: dithiothreitol is essential for stability [Bonomi 1989]; EDTA is essential for stability [Bonomi 1989]
Storage in Phascolopsis gouldii: liquid N2 [Bonomi 1989]; 4°C, anaerobic conditions, EDTA, dithiothreitol, several months [Utecht 1988]
Oxidation stability in Phascolopsis gouldii: O2, solubilized enzyme very sensitive to atmospheric oxygen [Bonomi 1989]

Protein in Mus musculus: studied in [Barham 1996b, Oikawa 2016, Henderson 2013, Jakobs 2014]; Cyb5r4 (Q3TDX8) (cytochrome b5/cytochrome b5 reductase fusion protein, exists also as a variant where the whole exon 12 is deleted) [Curry 2004]
Natural substrates and products in Mus musculus: 2 ferricytochrome b5 + NADH -> 2 ferrocytochrome b5 + NAD+ + H+ (involved in the synthesis of fatty acids and cholesterol, and in the oxidation of xenobiotics, removal of reactive oxygen species) [Curry 2004]; NADH + ferricytochrome b5 -> NAD+ + H+ + ferrocytochrome b5 [Oikawa 2016, Henderson 2013, Jakobs 2014]
Substrates and products in Mus musculus: 1,2-dihydro-8-(4-methylpiperazin-1-yl)-4-phenylimidazol[3,2-e]pyrazine 5-oxide + NADH -> 1,2-dihydro-8-(4-methylpiperazin-1-yl)-4-phenylimidazol[3,2-e]pyrazine + NAD+ (potential bioreductive drug, trivial name RB90740) [Barham 1996b]; 2 ferricytochrome b5 + NADH -> 2 ferrocytochrome b5 + NAD+ + H+ [Curry 2004]; NADPH + ferricytochrome b5 -> NADP+ + H+ + ferrocytochrome b5 (low affinity for NADPH) [Henderson 2013]
Cofactors in Mus musculus: FAD [Curry 2004]; NADH [Curry 2004, Henderson 2013]
Metals and ions in Mus musculus: Ca2+ (activates) [Oikawa 2016]
Inhibitors (-) in Mus musculus: 5-propyl-2-thiouracil (25 mM, almost complete inhibition) [Barham 1996b]; p-hydroxymercuribenzoate (0.1 mM, almost complete inhibition) [Barham 1996b]
Specific activity in Mus musculus: 0.00072 µmol/min/mg (liver microsomes, reduction of 1,2-dihydro-8-(4-methylpiperazin-1-yl)-4-phenylimidazol[3,2-e]pyrazine 5-oxide) [Barham 1996b]
Function in Mus musculus: metabolism (cytochrome b5/cytochrome b5 reductase can act as a sole electron donor to the P450 system in vitro and in vivo) [Henderson 2013]
Expression in Mus musculus: down-regulated (gene expression and protein abundance is clearly decreased during fasting) [Jakobs 2014]
Localisation in Mus musculus: endoplasmic reticulum [Barham 1996b, Oikawa 2016]; cytosol [Curry 2004]; membrane [Oikawa 2016]; microsome [Henderson 2013]
Source tissue in Mus musculus: liver [Barham 1996b, Henderson 2013]; brain [Curry 2004]; germ cell [Curry 2004]; exon 12 deletion variant is not found in kidney, lung, liver, and heart [Curry 2004]; skeletal muscle [Curry 2004]; testis [Curry 2004]
Application in Mus musculus: medicine [Barham 1996b]
Names used in Mus musculus: B5R [Oikawa 2016]; NADH-cytochrome b 5 reductase [Oikawa 2016]; CyB5R [Henderson 2013, Jakobs 2014]; NADH-cytochrome b5 reductase [Jakobs 2014]

Protein in Saccharomyces cerevisiae: grown anaerobically [Kubota 1977]; studied in [Lamb 1999]
Natural substrates and products in Saccharomyces cerevisiae: 2 ferricytochrome b5 + NADH -> 2 ferrocytochrome b5 + NAD+ + H+ (enzyme complex drives the entire sterol 14-demethylation reaction) [Lamb 1999]
Substrates and products in Saccharomyces cerevisiae: 2 ferricytochrome b5 + NADH -> 2 ferrocytochrome b5 + NAD+ + H+ (specific for NADH as electron donor, artificial acceptors: ferricyanide, 2,6-dichlorphenolindophenol) [Kubota 1977]; NADH + ferricytochrome b5 <=> NAD+ + H+ + ferrocytochrome b5 [Kubota 1977]
Cofactors in Saccharomyces cerevisiae: NADH [Kubota 1977]
Inhibitors (-) in Saccharomyces cerevisiae: 1,10-phenanthroline [Kubota 1977]; 2,2'-dipyridyl [Kubota 1977]; Hg2+ [Kubota 1977]; K+ high ionic strength [Kubota 1977]; NAD+ (competitive) [Kubota 1977]; p-chloromercuribenzoate [Kubota 1977]
Ki in Saccharomyces cerevisiae: 0.23 mM for NAD+ [Kubota 1977]
KM in Saccharomyces cerevisiae: 0.0008 mM for ferricytochrome b5 [Kubota 1977]; 0.0008 mM for ferricytochrome b5 (yeast cytochrome b5) [Kubota 1977]; 0.0015 mM for ferricytochrome b5 (calf cytochrome b5) [Kubota 1977]; 0.0063 mM for NADH [Kubota 1977]
Specific activity in Saccharomyces cerevisiae: 69.8 µmol/min/mg [Kubota 1977]
Localisation in Saccharomyces cerevisiae: endoplasmic reticulum [Kubota 1977, Lamb 1999]
Subunits in Saccharomyces cerevisiae: monomer (1 * 28000, SDS-PAGE) [Kubota 1977]
Molecular weight in Saccharomyces cerevisiae: 27000 Da (gel filtration) [Kubota 1977]; 28000 Da (1 * 28000, SDS-PAGE) [Kubota 1977]
pH optimum in Saccharomyces cerevisiae: 5.6 (steady decrease above) [Kubota 1977]
Stability in Saccharomyces cerevisiae: unstable, 40% loss of activity at 0°C overnight, 1 mg/ml gelatin stabilizes, FAD protects against inactivation [Kubota 1977]
Cloning in Saccharomyces cerevisiae: heterologous expression in Saccharomyces cerevisiae [Lamb 1999]
Purification in Saccharomyces cerevisiae: recombinant enzyme [Lamb 1999]

Protein in Zea mays: studied in [Galle 1986]; NFR (Q9ZPN0) [Bagnaresi 1999]; NFR II (Q8W2K4) [Bagnaresi 2000]
Natural substrates and products in Zea mays: 2 ferricytochrome b5 + NADH -> 2 ferrocytochrome b5 + NAD+ + H+ (enzyme is assumed to be part of an endoplasmic reticulum associated redox chain that oxidizes NADH to provide electrons via cytochrome b5 to endoplasmic reticulum associated fatty acyl desaturase and related hydroxylases as in mammals) [Bagnaresi 2000]
Substrates and products in Zea mays: 2 ferricytochrome c + NADH -> 2 ferrocytochrome c + NAD+ + H+ (reduces also ferricyanide) [Bagnaresi 1999]; 2 ferricytochrome c + NADH -> 2 ferrocytochrome c + NAD+ + H+ (isoforms I and II, 16% and 27% of Fe3+-citrate reduction respectively) [Bagnaresi 1999, Bagnaresi 2000]; Cu2+-citrate + NADH -> Cu+-citrate + NAD+ (reduces also ferricyanide) [Bagnaresi 1999]; Cu2+-citrate + NADH -> Cu+-citrate + NAD+ (isoforms I and II, 59 and 47% of Fe3+-citrate reduction respectively) [Bagnaresi 1999, Bagnaresi 2000]; Fe3+-citrate + NADH -> Fe2+-citrate + NAD+ (isoforms I and II) [Bagnaresi 1999, Bagnaresi 2000]; Fe3+-citrate + NADH -> Fe2+-citrate + NAD+ (reduces also ferricyanide) [Bagnaresi 1999]; Fe3+-EDTA + NADH -> Fe2+-EDTA + NAD+ (isoforms I and II) [Bagnaresi 1999, Bagnaresi 2000]; Fe3+-EDTA + NADH -> Fe2+-EDTA + NAD+ (reduces also ferricyanide) [Bagnaresi 1999]
Cofactors in Zea mays: NADH [Galle 1986]
Specific activity in Zea mays: 628 µmol/min/mg (purified on Mono Q, ferricyanide reduction) [Galle 1986]
Localisation in Zea mays: endoplasmic reticulum [Galle 1986]; tonoplast [Bagnaresi 1999, Bagnaresi 2000]
Source tissue in Zea mays: seedling [Galle 1986]; root [Bagnaresi 1999, Bagnaresi 2000]
Subunits in Zea mays: x * 31170, deduced from nucleotide sequence [Bagnaresi 1999]
Molecular weight in Zea mays: 44000 Da (gel filtration) [Galle 1986]; 31170 Da (x * 31170, deduced from nucleotide sequence) [Bagnaresi 1999]
Stability in Zea mays: application of HPLC during purification causes inactivation [Galle 1986]
Cloning in Zea mays: cloning of cDNA, expression in Saccharomyces cerevisiae [Bagnaresi 1999]; expression in Saccharomaces cerevisiae [Bagnaresi 2000]
Purification in Zea mays: DEAE-trisacryl, Blue ultrogel, Mono Q [Galle 1986]

Protein in Musca domestica: learn-pyrethroid-resistance strain, house fly [Zhang 1996]
Substrates and products in Musca domestica: 2 ferricytochrome b5 + NADH -> 2 ferrocytochrome b5 + NAD+ + H+ (uses both NADH and NADPH as electron donors, artificial acceptors: ferricyanide, 2,6-dichlophenolindophenol) [Zhang 1996]; NADH + ferricyanide <=> NAD+ + H+ + ferrocyanide [Zhang 1996]; NADH + ferricytochrome b5 <=> NAD+ + H+ + ferrocytochrome b5 [Zhang 1996]; NADH + oxidized 2,6-dichlorophenolindophenol <=> NAD+ + H+ + reduced 2,6-dichlorophenolindophenol [Zhang 1996]; NADPH + ferricytochrome b5 <=> NADP+ + H+ + ferrocytochrome b5 [Zhang 1996]
Cofactors in Musca domestica: NADPH [Zhang 1996]
KM in Musca domestica: 0.013 mM for ferricytochrome b5 [Zhang 1996]; 0.017 mM for ferricyanide [Zhang 1996]; 0.044 mM for NADH [Zhang 1996]; 0.83 mM for oxidized 2,6-dichlorophenolindophenol [Zhang 1996]; 14 mM for ferricytochrome b5 [Zhang 1996]
kcat in Musca domestica: 50.2 s-1 for 2,6-dichlorophenolindophenol [Zhang 1996]; 297 s-1 for NADPH [Zhang 1996]; 307 s-1 for ferricyanide [Zhang 1996]; 332 s-1 for NADH [Zhang 1996]
Specific activity in Musca domestica: 2.042 µmol/min/mg (reduction of cytochrome b5) [Zhang 1996]; 1007 µmol/min/mg (reduction of ferricyanide) [Zhang 1996]
Localisation in Musca domestica: endoplasmic reticulum [Zhang 1996]
Subunits in Musca domestica: x * 33000, SDS-PAGE [Zhang 1996]; x * 31000, may occur from protease cleavage of the 33000 Da protein during purification [Zhang 1996]
Molecular weight in Musca domestica: 31000 Da (x * 31000, may occur from protease cleavage of the 33000 Da protein during purification) [Zhang 1996]; 33000 Da (x * 33000, SDS-PAGE) [Zhang 1996]
Purification in Musca domestica: Triton X-100, DEAE-cellulose, CM-cellulose, 5'-ADP-agarose [Zhang 1996]

References:
[Bonomi 1989] Bonomi, F.; Long, R.C.; Kurtz, D.M. Purification and properties of a membrane-bound NADH-cytochrome-b5 reductase from erythrocytes of the sipunculid worm, Phascolopsis gouldii (1989), Biochim. Biophys. Acta, 999, 147-156.
[Tamura 1988] Tamura, M.; Yubisui, T.; Takeshita, M. The opposite effect of bivalent cations on cytochrome b5 reduction by NADH:cytochrome b5 reductase and NADPH:cytochrome c reductase (1988), Biochem. J., 251, 711-715.
[Utecht 1988] Utecht, R.E.; Kurtz, D.M. Cytochrome b5 and NADH-cytochrome-b5 reductase from sipunculan erythrocytes; a methemerythrin reduction system from Phascolopsis gouldii (1988), Biochim. Biophys. Acta, 953, 164-178.
[Takano 1987] Takano, T.; Ogawa, K.; Sato, M.; Bando, S.; Yubisui, T. Preliminary X-ray data of NADH-cytochrome b5 reductase from human erythrocytes (1987), J. Mol. Biol., 195, 749-750.
[Galle 1986] Galle, A.M.; Kader, J.C. High performance liquid chromatography of plant membrane proteins. NADH-cytochrome b5 reductase as a model (1986), J. Chromatogr., 366, 422-426.
[Kensil 1986] Kensil, C.R.; Strittmatter, P. Binding and fluorescence properties of the membrane domain of NADH-cytochrome-b5 reductase. Determination of the depth of Trp-16 in the bilayer (1986), J. Biol. Chem., 261, 7316-7321.
[Tamura 1985] Tamura, M.; Yubisui, T.; Takeshita, M. The inhibitory effect of halides and carboxylates on hepatic NADH: cytochrome b5 oxidoreductase (1985), Biochem. J., 230, 273-276.
[Tamura 1983] Tamura, M.; Yubisui, T.; Takeshita, M. Microsomal NADH-cytochrome b5 reductase of bovine brain: purification and properties (1983), J. Biochem., 94, 1547-1555.
[Kensil 1983] Kensil, C.R.; Hediger, M.A.; Ozols, J.; Strittmatter, P. Isolation and partial characterization of the NH2-terminal membrane-binding domain of NADH-cytochrome b5 reductase (1983), J. Biol. Chem., 258, 14656-14663.
[Yubisui 1982] Yubisui, T.; Takeshita, M. Purification and properties of soluble NADH-cytochrome b5 reductase of rabbit erythrocytes (1982), J. Biochem., 91, 1467-1477.
[Schafer 1980] Schafer, D.A.; Hultquist, D.E. Purification of bovine liver microsomal NADH-cytochrome b5 reductase using affinity chromatography (1980), Biochem. Biophys. Res. Commun., 95, 381-387.
[Tajima 1979] Tajima, S.; Mihara, K.; Sato, R. Two-domain structure of microsomal reduced nicotinamide adenine dinucleotide-cytochrome b5 reductase (1979), Arch. Biochem. Biophys., 198, 137-144.
[Mihara 1978a] Mihara, K.; Sato, R.; Sakakibara, R.; Wada, H. Reduced nicotinamide adenine dinucleotide-cytochrome b5 reductase: location of the hydrophobic, membrane-binding region at the carboxyl-terminal end and the masked amino terminus (1978), Biochemistry, 17, 2829-2834.
[Mihara 1978b] Mihara, K.; Sato, R. Detergent-solubilized NADH-cytochrome b5 reductase (1978), Methods Enzymol., 52, 102-108.
[Lostanlen 1978] Lostanlen, D.; De Barro, A.V.; Leroux, A.; Kaplan, J.C. Soluble NADH-cytochrome b5 reductase from rabbit liver cytosol: partial purification and characterization (1978), Biochim. Biophys. Acta, 526, 42-51.
[Kubota 1977] Kubota, S.; Yoshida, Y.; Kumaoka, H. Studies on the microsomal electron-transport system of anaerobically grown yeast. IV. Purification and characterization of NADH-cytochrome b5 reductase (1977), J. Biochem., 81, 187-195.
[Mihara 1975] Mihara, K.; Sato, R. Purification and properties of the intact form of NADH-cytochrome b5 reductase from rabbit liver microsomes (1975), J. Biochem., 78, 1057-1073.
[Strittmatter 1967] Strittmatter, P. NADH-cytochrome b5 reductase (1967), Methods Enzymol., 10, 561-565.
[Strittmatter 1963] Strittmatter, P. Microsomal cytochrome b5 and cytochrome b5 reductase (1963), The Enzymes, 2nd Ed. (Boyer, P. D. , Lardy, H. , Myrbäck, K. , eds. ), 8, 113-145.
[Yang 1994] Yang, M.X.; Cederbaum, A.I. Fractionation of liver microsomes with polyethylene glycol and purification of NADH-cytochrome b5 oxidoreductase and cytochrome b5 (1994), Arch. Biochem. Biophys., 315, 438-444.
[Barham 1996b] Barham, H.M.; Stratford, I.J. Enzymology of the reduction of the novel fused pyrazine mono-N-oxide bioreductive drug, RB90740 roles for P450 reductase and cytochrome b5 reductase (1996), Biochem. Pharmacol., 51, 829-837.
[Zhang 1996] Zhang, M.; Scott, J.G. Purification and characterization of cytochrome b5 reductase from the house fly, Musca domestica (1996), Comp. Biochem. Physiol. B, 113, 175-183.
[Lee 1998] Lee, J.Y.; Kim, Y.H.; Lee, S.J. Purification and comparison of NADH-cytochrome b5 reductase from mitochondrial outer membrane of bovine heart and turnip (1998), Bull. Chem. Soc. Kor., 19, 160-164.
[Lamb 1999] Lamb, D.C.; Kelly, D.E.; Manning, N.J.; Kaderbhai, M.A.; Kelly, S.L. Biodiversity of the P450 catalytic cycle: yeast cytochrome b5/NADH cytochrome b5 reductase complex efficiently drives the entire sterol 14-demethylation (CYP51) reaction (1999), FEBS Lett., 462, 283-288.
[Bagnaresi 1999] Bagnaresi, P.; Thoiron, S.; Mansion, M.; Rossignol, M.; Pupillo, P.; Briat, J.F. Cloning and characterization of a maize cytochrome-b5 reductase with Fe3+-chelate reduction capability (1999), Biochem. J., 338, 499-505.
[Bagnaresi 2000] Bagnaresi, P.; Mazars-Marty, D.; Pupilld, P.; Marty, F.; Briat, J.F. Tonoplast subcellular localization of maize cytochrome b5 reductases (2000), Plant J., 24, 645-654.
[Curry 2004] Curry, B.J.; Roman, S.D.; Wallace, C.A.; Scott, R.; Miriami, E.; Aitken, R.J. Identification and characterization of a novel splice variant of mouse and rat cytochrome b5/cytochrome b5 reductase (2004), Genomics, 83, 425-438.
[Celik 2012] Celik, H.; Ko?ar, M. Inhibitory effects of dietary flavonoids on purified hepatic NADH-cytochrome b5 reductase: structure-activity relationships (2012), Chem. Biol. Interact., 197, 103-109.
[Celik 2013a] Celik, H.; Kosar, M.; Arinc, E. In vitro effects of myricetin, morin, apigenin, (+)-taxifolin, (+)-catechin, (-)-epicatechin, naringenin and naringin on cytochrome b5 reduction by purified NADH-cytochrome b5 reductase (2013), Toxicology, 308, 34-40.
[Celik 2013b] Celik, H.; Arinc, E. Evaluation of bioreductive activation of anticancer drugs idarubicin and mitomycin C by NADH-cytochrome b5 reductase and cytochrome P450 2B4 (2013), Xenobiotica, 43, 263-275.
[Oikawa 2016] Oikawa, K.; Odero, G.L.; Nafez, S.; Ge, N.; Zhang, D.; Kobayashi, H.; Sate, K.; Kimura, S.; Tateno, M.; Albensi, B.C. Visinin-like protein-3 modulates the interaction between cytochrome b 5 and NADH-cytochrome b 5 reductase in a Ca(2+)-dependent manner (2016), Cell Biochem. Biophys., 74, 449-457 .
[Elahian 2014] Elahian, F.; Sepehrizadeh, Z.; Moghimi, B.; Mirzaei, S. Human cytochrome b5 reductase Structure, function, and potential applications (2014), Crit. Rev. Biotechnol., 34, 134-143 .
[Henderson 2013] Henderson, C.J.; McLaughlin, L.A.; Wolf, C.R. Evidence that cytochrome b5 and cytochrome b5 reductase can act as sole electron donors to the hepatic cytochrome P450 system (2013), Mol. Pharmacol., 83, 1209-1217 .
[Jakobs 2014] Jakobs, H.H.; Mikula, M.; Havemeyer, A.; Strzalkowska, A.; Borowa-Chmielak, M.; Dzwonek, A.; Gajewska, M.; Hennig, E.E.; Ostrowski, J.; Clement, B. The N-reductive system composed of mitochondrial amidoxime reducing component (mARC), cytochrome b5 (CYB5B) and cytochrome b5 reductase (CYB5R) is regulated by fasting and high fat diet in mice (2014), PLoS ONE, 9, e105371 .